MNXR112856: R09432

Reaction: alpha-[3-(Nitrosoamino)propyl]-3-pyridinemethanol (MNXM10644) + formaldehyde (MNXM1364673) = alpha-[3-[(Hydroxymethyl)nitrosoamino]propyl]-3-pyridinemethanol (MNXM10645)
Mass and charge balanced.
Compounds:
- alpha-[3-(Nitrosoamino)propyl]-3-pyridinemethanol (MNXM10644; chebi:82575), C9H13N3O2, charge 0, SMILES O/N=N/CCCC(O)C1=CN=CC=C1
- formaldehyde (MNXM1364673; chebi:16842), CH2O, charge 0, SMILES [H]C([H])=O
- alpha-[3-[(Hydroxymethyl)nitrosoamino]propyl]-3-pyridinemethanol (MNXM10645; chebi:82574), C10H15N3O3, charge 0, SMILES O=NN(CO)CCCC(O)C1=CN=CC=C1

The same reaction in each source database:
- KEGG R09432: alpha-[3-[(Hydroxymethyl)nitrosoamino]propyl]-3-pyridinemethanol <=> alpha-[3-(Nitrosoamino)propyl]-3-pyridinemethanol + Formaldehyde
- ModelSEED rxn16269 (R09432): alpha-[3-[(Hydroxymethyl)nitrosoamino]propyl]-3-pyridinemethanol = Formaldehyde + alpha-[3-(Nitrosoamino)propyl]-3-pyridinemethanol
- VMH HMR_7077: Alpha-[3-[(Hydroxymethyl)Nitrosoamino]Propyl]-3-Pyridinemethanol => formaldehyde + Alpha-[3-(Nitrosoamino)Propyl]-3-Pyridinemethanol
